ebgAC
Escherichia coli K-12 MG1655, RegulonDB 14.5

Location: 3222633-3226171, forward strand
Promoter sequences: the transcription start is the capital letter

Genes in order:
1. ebgA (b3076): evolved β-D-galactosidase subunit α
2. ebgC (b3077): DUF386 domain-containing evolved β-D-galactosidase subunit β

Transcription units:
- ebgA, ebgC, from promoter ebgAp (sigma70), start -82 from ebgA, sequence tgctgccgtttattttcgtgatccagttaaagtaaatgcatttacctgctactttttagtAaaaattttactaaactcccc; activated by CRP-cyclic-AMP; repressed by EbgR. Unrated evidence, PMID 1540130.
